EC 5.5.1.4: inositol-3-phosphate synthase (BRENDA) (part 5 of 5)
Reaction: D-glucose 6-phosphate = 1D-myo-inositol 3-phosphate

Protein in Actinidia arguta: V5TDM6 [Cui 2013]
Expression in Actinidia arguta: up-regulated (expression highest at the young fruit stage) [Cui 2013]
Source tissue in Actinidia arguta: flower [Cui 2013]; leaf [Cui 2013]; petiole [Cui 2013]
Molecular weight in Actinidia arguta: 56500 Da (amino acid sequence) [Cui 2013]
Names used in Actinidia arguta: L-myo-Inositol-1-phosphate synthase [Cui 2013]; MIPS [Cui 2013]

Protein in Actinidia rufa: studied in [Cui 2013]
Expression in Actinidia rufa: up-regulated (expression highest at the young fruit stage) [Cui 2013]
Source tissue in Actinidia rufa: flower [Cui 2013]; leaf [Cui 2013]; petiole [Cui 2013]
Molecular weight in Actinidia rufa: 56500 Da (amino acid sequence) [Cui 2013]
Names used in Actinidia rufa: L-myo-Inositol-1-phosphate synthase [Cui 2013]; MIPS [Cui 2013]

Protein in [Candida] glabrata: studied in [Bethea 2010]
Substrates and products in [Candida] glabrata: D-Glucose 6-phosphate -> L-myo-Inositol 1-phosphate [Bethea 2010]
Cofactors in [Candida] glabrata: NAD+ [Bethea 2010]
Expression in [Candida] glabrata: down-regulated (Opi1p is a transcriptional repressor INO1) [Bethea 2010]
Names used in [Candida] glabrata: INO1 [Bethea 2010]; Ino1p [Bethea 2010]; inositol-3-phosphate synthase [Bethea 2010]

Protein in Actinidia eriantha: V5TCU6 [Cui 2013]
Source tissue in Actinidia eriantha: flower [Cui 2013]; leaf [Cui 2013]; petiole [Cui 2013]
Molecular weight in Actinidia eriantha: 56500 Da (amino acid sequence) [Cui 2013]
Names used in Actinidia eriantha: L-myo-Inositol-1-phosphate synthase [Cui 2013]; MIPS [Cui 2013]

Protein in Dictyostelium discoideum: ino1 (Q54N49) [Frej 2016]
Natural substrates and products in Dictyostelium discoideum: D-glucose 6-phosphate -> 1D-myo-inositol 3-phosphate [Frej 2016]
Cofactors in Dictyostelium discoideum: NAD+ (required) [Frej 2016]
Function in Dictyostelium discoideum: malfunction (enzyme loss causes a pleiotropic phenotype, triggers inositol depletion and results in an inositol auxotrophy) [Frej 2016]
Subunits in Dictyostelium discoideum: x * 80000, red fluorescent protein-tagged enzyme, SDS-PAGE [Frej 2016]
Names used in Dictyostelium discoideum: INO1 [Frej 2016]; inositol-3-phosphate synthase [Frej 2016]

Protein in Hevea brasiliensis: studied in [Loewus 1986, Majumder 1997]
Natural substrates and products in Hevea brasiliensis: D-Glucose 6-phosphate -> ? (the enzyme catalyzes the first committed step in the production of all inositol containing compounds, including phospholipids) [Majumder 1997]
Substrates and products in Hevea brasiliensis: D-Glucose 6-phosphate -> L-myo-Inositol 1-phosphate [Loewus 1986, Majumder 1997]
Inhibitors (-) in Hevea brasiliensis: Endogeneous inhibitor from latex serum [Loewus 1986]
Source tissue in Hevea brasiliensis: latex (serum) [Loewus 1986]
Molecular weight in Hevea brasiliensis: 159000 Da (gel filtration) [Loewus 1986, Majumder 1997]

Protein in Leishmania mexicana / Mycolicibacterium smegmatis: studied in [Reynolds 2009]
Substrates and products in Leishmania mexicana / Mycolicibacterium smegmatis: D-Glucose 6-phosphate -> L-myo-Inositol 1-phosphate [Reynolds 2009]
Cofactors in Leishmania mexicana / Mycolicibacterium smegmatis: NAD+ [Reynolds 2009]
Function in Leishmania mexicana / Mycolicibacterium smegmatis: malfunction (the inositol 3-phosphate synthase-deficient mutant is not virulent in mice and loses viability in macrophages) [Reynolds 2009]
Names used in Leishmania mexicana / Mycolicibacterium smegmatis: Ino1p [Reynolds 2009]; inositol 3-phosphate synthase [Reynolds 2009]

Protein in Acer pseudoplatanus: studied in [Majumder 1997]
Natural substrates and products in Acer pseudoplatanus: D-Glucose 6-phosphate -> ? (the enzyme catalyzes the first committed step in the production of all inositol containing compounds, including phospholipids) [Majumder 1997]
Substrates and products in Acer pseudoplatanus: D-Glucose 6-phosphate -> L-myo-Inositol 1-phosphate [Majumder 1997]
Molecular weight in Acer pseudoplatanus: 150000 Da [Majumder 1997]
pH optimum in Acer pseudoplatanus: 8 [Majumder 1997]

Protein in Entamoeba histolytica: studied in [Majumder 1997]
Natural substrates and products in Entamoeba histolytica: D-Glucose 6-phosphate -> ? (the enzyme catalyzes the first committed step in the production of all inositol containing compounds, including phospholipids) [Majumder 1997]
Substrates and products in Entamoeba histolytica: D-Glucose 6-phosphate -> L-myo-Inositol 1-phosphate [Majumder 1997]
Subunits in Entamoeba histolytica: x * 56685, calculation from nucleotide sequence [Majumder 1997]
Molecular weight in Entamoeba histolytica: 56685 Da (x * 56685, calculation from nucleotide sequence) [Majumder 1997]

Protein in Spirodela polyrhiza: studied in [Majumder 1997]
Natural substrates and products in Spirodela polyrhiza: D-Glucose 6-phosphate -> ? (the enzyme catalyzes the first committed step in the production of all inositol containing compounds, including phospholipids) [Majumder 1997]
Substrates and products in Spirodela polyrhiza: D-Glucose 6-phosphate -> L-myo-Inositol 1-phosphate [Majumder 1997]
Subunits in Spirodela polyrhiza: x * 56388, calculation from nucleotide sequence [Majumder 1997]
Molecular weight in Spirodela polyrhiza: 56388 Da (x * 56388, calculation from nucleotide sequence) [Majumder 1997]

Protein in Passiflora edulis f. flavicarpa: mips (Q1HG62) (expression is upregulated under cold and heat stress) [Abreu 2007]
Source tissue in Passiflora edulis f. flavicarpa: leaf [Abreu 2007]; plant ovule [Abreu 2007]; pollen [Abreu 2007]; seed (presence of gene transcripts, peak at 9 days after pollination) [Abreu 2007]

Protein in Cryptococcus neoformans: studied in [Reynolds 2009]
Substrates and products in Cryptococcus neoformans: D-Glucose 6-phosphate -> L-myo-Inositol 1-phosphate [Reynolds 2009]
Cofactors in Cryptococcus neoformans: NAD+ [Reynolds 2009]
Names used in Cryptococcus neoformans: Ino1p [Reynolds 2009]; inositol 3-phosphate synthase [Reynolds 2009]

Protein in Aeropyrum pernix: studied in [Morii 2014]
Substrates and products in Aeropyrum pernix: CDP-2,3-di-O-phytanyl-sn-glycerol + 1D-myo-inositol 1-phosphate -> archaetidylinositol phosphate + CMP [Morii 2014]
Cofactors in Aeropyrum pernix: NAD+ (required) [Morii 2014]
Names used in Aeropyrum pernix: PIP synthase [Morii 2014]; PIPS [Morii 2014]

Protein in Aspergillus nidulans / Avicennia marina / Bacillus cereus / Chlamydomonas reinhardtii / Chondrus crispus / Colletotrichum higginsianum / Fusarium oxysporum / Metarhizium robertsii / Oscillatoria acuminata / Ostreococcus tauri / Physcomitrium patens / Selaginella moellendorffii / Setaria italica / Sphaerulina musiva: studied in [Hazra 2016]
Natural substrates and products in Aspergillus nidulans / Avicennia marina / Bacillus cereus / Chlamydomonas reinhardtii / Chondrus crispus / Colletotrichum higginsianum / Fusarium oxysporum / Metarhizium robertsii / Oscillatoria acuminata / Ostreococcus tauri / Physcomitrium patens / Selaginella moellendorffii / Setaria italica / Sphaerulina musiva: D-Glucose 6-phosphate -> L-myo-Inositol 1-phosphate [Hazra 2016]
Cofactors in Aspergillus nidulans / Avicennia marina / Bacillus cereus / Chlamydomonas reinhardtii / Chondrus crispus / Colletotrichum higginsianum / Fusarium oxysporum / Metarhizium robertsii / Oscillatoria acuminata / Ostreococcus tauri / Physcomitrium patens / Selaginella moellendorffii / Setaria italica / Sphaerulina musiva: NAD+ (required) [Hazra 2016]
Names used in Aspergillus nidulans / Avicennia marina / Bacillus cereus / Chlamydomonas reinhardtii / Chondrus crispus / Colletotrichum higginsianum / Fusarium oxysporum / Metarhizium robertsii / Oscillatoria acuminata / Ostreococcus tauri / Physcomitrium patens / Selaginella moellendorffii / Setaria italica / Sphaerulina musiva: MIPS [Hazra 2016]; myo-inositol 1-phosphate synthase [Hazra 2016]

Protein in Diplopterygium glaucum: chloroplast and cytosolic isoforms [Chhetri 2006]
Localisation in Diplopterygium glaucum: chloroplast (low thermotolerance) [Chhetri 2006]; cytosol (high thermotolerance) [Chhetri 2006]
Thermal stability in Diplopterygium glaucum: addition of NAD+ increases thermotolerance of both cytosolic and chloroplast enzyme isoforms [Chhetri 2006]

Protein in Sporobolus alterniflorus: studied in [Baisakh 2008]
Substrates and products in Sporobolus alterniflorus: D-Glucose 6-phosphate -> L-myo-Inositol 1-phosphate [Baisakh 2008]
Names used in Sporobolus alterniflorus: INO1 [Baisakh 2008]; myo-inositol 1-phosphate synthase [Baisakh 2008]

Protein in Trypanosoma brucei TREU927: Tb10.6k15.3600 (Q38AQ2) [Lu 2018]
Natural substrates and products in Trypanosoma brucei TREU927: D-Glucose 6-phosphate => L-myo-Inositol 1-phosphate [Lu 2018]

Protein in Mycobacterium tuberculosis H37Rv: studied in [Huang 2015]
Natural substrates and products in Mycobacterium tuberculosis H37Rv: D-Glucose 6-phosphate -> L-myo-Inositol 1-phosphate [Huang 2015]

Protein in Arabidopsis thaliana Columbia-0: C4PW05 (gene MIPS1) [Chen 2010]

References:
[Loewus 1986] Loewus, M.W.; Tupy, J.; Loewus, F.A. 1L-myo-Inositol-1-phosphate synthase in serum from Hevea latex (1986), Plant Sci., 44, 29-32.
[Majumder 1997] Majumder, A.L.; Johnson, M.D.; Henry, S.A. 1L-myo-Inositol-1-phosphate synthase (1997), Biochim. Biophys. Acta, 1348, 245-256.
[Abreu 2007] Abreu, E.F.; Aragao, F.J. Isolation and characterization of a myo-inositol-1-phosphate synthase gene from yellow passion fruit (Passiflora edulis f. flavicarpa) expressed during seed development and environmental stress (2007), Ann. Bot., 99, 285-292.
[Chhetri 2006] Chhetri, D.R.; Adhikari, J.; Mukherjee, A.K. NAD+ mediated differential thermotolerance between chloroplastic and cytosolic L-myo-inositol-1-phosphate synthase from Diplopterygium glaucum (Thunb.) Nakai (2006), Prep. Biochem. Biotechnol., 36, 307-319.
[Baisakh 2008] Baisakh, N.; Subudhi, P.K.; Varadwaj, P. Primary responses to salt stress in a halophyte, smooth cordgrass (Spartina alterniflora Loisel.) (2008), Funct. Integr. Genomics, 8, 287-300.
[Reynolds 2009] Reynolds, T.B. Strategies for acquiring the phospholipid metabolite inositol in pathogenic bacteria, fungi and protozoa: making it and taking it (2009), Microbiology, 155, 1386-1396.
[Bethea 2010] Bethea, E.K.; Carver, B.J.; Montedonico, A.E.; Reynolds, T.B. The inositol regulon controls viability in Candida glabrata (2010), Microbiology, 156, 452-462.
[Chen 2010] Chen, H.; Xiong, L. myo-Inositol-1-phosphate synthase is required for polar auxin transport and organ development (2010), J. Biol. Chem., 285, 24238-24247.
[Cui 2013] Cui, M.; Liang, D.; Wu, S.; Ma, F.; Lei, Y. Isolation and developmental expression analysis of L-myo-inositol-1-phosphate synthase in four Actinidia species (2013), Plant Physiol. Biochem., 73, 351-358.
[Morii 2014] Morii, H.; Ogawa, M.; Fukuda, K.; Taniguchi, H. Ubiquitous distribution of phosphatidylinositol phosphate synthase and archaetidylinositol phosphate synthase in Bacteria and Archaea, which contain inositol phospholipid (2014), Biochem. Biophys. Res. Commun., 443, 86-90 .
[Hazra 2016] Hazra, A.; Nandy Datta, P. Myo-inositol 1-phosphate synthase - The chosen path of evolution (2016), Biotechnologia, 97, 95-108 .
[Lu 2018] Lu, Y.; Wang, L.; Teng, F.; Zhang, J.; Hu, M.; Tao, Y. Production of myo-inositol from glucose by a novel trienzymatic cascade of polyphosphate glucokinase, inositol 1-phosphate synthase and inositol monophosphatase (2018), Enzyme Microb. Technol., 112, 1-5 .
[Frej 2016] Frej, A.D.; Clark, J.; Le Roy, C.I.; Lilla, S.; Thomason, P.A.; Otto, G.P.; Churchill, G.; Insall, R.H.; Claus, S.P.; Hawkins, P.; Stephens, L.; Williams, R.S. The inositol-3-phosphate synthase biosynthetic enzyme has distinct catalytic and metabolic roles (2016), Mol. Cell. Biol., 36, 1464-1479 .
[Huang 2015] Huang, X.; Hernick, M. Recombinant expression of a functional myo-inositol-1-phosphate synthase (MIPS) in Mycobacterium smegmatis (2015), Protein J., 34, 380-390 .